# Rad52 (RAD52 homolog, DNA repair protein)

Organism: Mus musculus
Source: PhosphoSitePlus regulatory sites

Modified sites with a known effect (1):
- Y105 phosphorylation: DLNNGKFyVGVCAFV | domain Rad52_Rad22 | function: molecular association, regulation | process: DNA repair, inhibited | protein binding: RAD52 (disrupted) | PMID 33440161

Protein type: DNA repair, damage
UniProt: P43352
